A lipid-related gene of Homo sapiens (LIPID MAPS Proteome Database).

EC Number: 1.3.8.7
Summary: This gene encodes the medium-chain specific (C4 to C12 straight chain) acyl-Coenzyme A dehydrogenase. The homotetramer enzyme catalyzes the initial step of the mitochondrial fatty acid beta-oxidation pathway. Defects in this gene cause medium-chain acyl-CoA dehydrogenase deficiency, a disease characterized by hepatic dysfunction, fasting hypoglycemia, and encephalopathy, which can result in infantile death. Alternatively spliced transcript variants encoding different isoforms have been found for this gene. [provided by RefSeq, Jul 2008]
Catalytic Activity: A medium-chain acyl-CoA + electron-transfer flavoprotein = a medium-chain trans-2,3-dehydroacyl-CoA + reduced electron-transfer flavoprotein.
Cofactor: Name=FAD; Xref=ChEBI
Disease: Acyl-CoA dehydrogenase medium-chain deficiency (ACADMD) [MIM
Function: This enzyme is specific for acyl chain lengths of 4 to 16.
Pathway: Lipid metabolism; mitochondrial fatty acid beta- oxidation.
Ptm: Acetylation at Lys-307 and Lys-311 in proximity of the cofactor-binding sites reduces catalytic activity (By similarity). These sites are deacetylated by SIRT3. {ECO
Similarity: Belongs to the acyl-CoA dehydrogenase family.
Subcellular Location: Mitochondrion matrix.
Subunit: Homotetramer. Interacts with the heterodimeric electron transfer flavoprotein ETF. {ECO
KEGG pathways: Carbon metabolism; PPAR signaling pathway
Reactome pathways: PPARA activates gene expression
GO function: acyl-CoA dehydrogenase activity (IMP); flavin adenine dinucleotide binding (IEA); identical protein binding (IDA); medium-chain-acyl-CoA dehydrogenase activity (IDA)
GO process: cardiac muscle cell differentiation (IEA); carnitine biosynthetic process (IMP); carnitine metabolic process, CoA-linked (IMP); cellular lipid metabolic process (TAS); fatty acid beta-oxidation (IMP); fatty acid beta-oxidation using acyl-CoA dehydrogenase (IDA); glycogen biosynthetic process (IEA); liver development (IEA); medium-chain fatty acid catabolic process (IDA); medium-chain fatty acid metabolic process (IDA); oxidation-reduction process (IDA); post-embryonic development (IEA); regulation of gluconeogenesis (IEA); response to cold (IEA); response to starvation (IEA); small molecule metabolic process (TAS)
GO component: axon (IDA); extracellular vesicular exosome (IDA); mitochondrial matrix (TAS); mitochondrion (IDA); nucleus (IDA)
Domains: Acyl-CoA dehydrogenase, conserved site; Acyl-CoA dehydrogenase/oxidase C-terminal; Acyl-CoA dehydrogenase/oxidase, N-terminal; Acyl-CoA dehydrogenase/oxidase, N-terminal and middle domain; Acyl-CoA oxidase/dehydrogenase, central domain

The entry described above is ACADM, acyl-CoA dehydrogenase, C-4 to C-12 straight chain (Homo sapiens).